GAS2L1 (Homo sapiens): relations recorded in Comparative Toxicogenomics Database
Pathway Commons computed the links between genes from records about chemicals. Many just mean that two genes share a chemical or a treatment in the cited papers.

GAS2L1 has its expression controlled by NOG [PMID 27188386].
GAS2L1 is affected by 17beta-estradiol [PMID 22574217]; 5-aza-2'-deoxycytidine [PMID 17330099]; Arsenic [PMID 25304211]; Copper [PMID 20971185]; Delta(9)-tetrahydrocannabinol [PMID 29691375]; FR900359 [PMID 37730182]; N(alpha)-methyl-L-tryptophan [PMID 31054353]; N-methyl-4-phenylpyridinium [PMID 24810058]; Resveratrol [PMID 23557933]; arsenite(3-) [PMID 23974009]; benzo[a]pyrene [PMID 27901495]; caffeine [PMID 35688186]; cisplatin [PMID 27392435]; copper(II) sulfate [PMID 19549813]; cyclosporin A [PMID 20106945, 27989131]; diazinon [PMID 22964155]; dorsomorphin [PMID 27188386]; doxorubicin [PMID 29803840]; entinostat [PMID 27188386]; hydrogen peroxide [PMID 20044591]; mercury dibromide [PMID 26272509, 27188386]; sodium arsenite [PMID 34032870]; sunitinib [PMID 31533062]; tert-butyl hydroperoxide [PMID 29432895]; thimerosal [PMID 27188386].
GAS2L1 is affected by valproic acid [PMID 21427059, 23179753, 27188386, 28001369, 29154799]; vorinostat [PMID 17330099].